Pathway figure: Schematic figures of metabolic alterations in HCC
Paper: Metabolic Alteration in Hepatocellular Carcinoma: Mechanism of Lipid Accumulation in Well-Differentiated Hepatocellular Carcinoma. Hideo Suzuki, et al. Can J Gastroenterol Hepatol. 2021;2021:8813410. PMC7910064, F5
Automatic matches of the figure's words to Homo sapiens gene names (unchecked): TG, FAS, IDH1, CD36, PPARA, G6PD, HADHA

Caption: Schematic figures of metabolic alterations in HCC. (a) The schematic figure showing the metabolic alteration as liver disease progresses from normal liver, chronic hepatitis, cirrhosis, to well- and poorly differentiated HCC. Glycolysis and pentose phosphate pathway (PPP) were increased and the TCA cycle and β-oxidation were decreased throughout the disease progression course. FA synthesis and uptake were gradually increased until HCC development, while those of well-differentiated HCC were the highest and decreased as the degree of differentiation progressed. (b) Comprehensive schematic figure showing the metabolic features in the well-differentiated HCC. The thick arrows represent increased biochemical reactions indicated by gene expression analysis. GK, glucokinase; G6PD, glucose-6-phosphate dehydrogenase; PEP, phosphoenolpyruvate; PEPCK, phosphoenolpyruvate carboxykinase; PK, pyruvate kinase; PDH, pyruvate dehydrogenase; PDK, pyruvate dehydrogenase kinase; IDH, isocitrate dehydrogenase; ACC, acetyl-coenzyme A carboxylase; FAS, fatty acid synthase; PPAR, peroxisome proliferator-activated receptor; DGAT, diacylglycerol acyltransferase; HSL, hormone-sensitive lipase; MTP, microsomal triglyceride transfer protein; CPT, carnitine palmitoyltransferase; LCAD, long chain acyl-coenzyme A dehydrogenase; HADH, hydroxyacyl-coenzyme A dehydrogenase.
